Compound: Illudin S
KEGG compound C09688

Properties:
Formula: C15H20O4
Exact mass: 264.1362
Mol weight: 264.3169

Classification:
Lipids > PR  Prenol lipids > PR01 Isoprenoids > PR0103 C15 isoprenoids (sesquiterpenes) > PR010359 Illudane and protoilludane sesquiterpenoids
Natural toxins > Fungal toxins > Mushroom toxins > Terpenoids

Cross-references:
CAS: 1149-99-1
PubChem: 11878
ChEBI: 5867
LIPIDMAPS: LMPR0103590002
KNApSAcK: C00003151
3DMET: B03196
NIKKAJI: J17.223E
